Text mining of the figure suggests these Homo sapiens genes: FRK, TKT, RPE, LAT, ACD, TH

Caption: The metabolic and regulatory network of G. xylinus CGMCC 2955. Framed means regulation by ethanol and acetate addition, and boldfacing denotes regulation by the QS system. Gray means needing further examination. A solid line indicates that gene expression, metabolite synthesis, or metabolic pathway was activated; a dashed line means they were inhibited. (Abbreviations of genes. 6pgad: 6-phosphogluconate dehydrogenase; 6pgd: glucose-6-phosphate dehydrogenase; 6pgl: 6-phosphogluconolactonase; ack: acetate kinase; adh: alcohol dehydrogenase; aldh: aldehyde dehydrogenase; bcs: bacterial cellulose synthase; dgc: diguanylate cyclase; frk: fructokinase; g3pd: glycerol-3-phosphate dehydrogenase; gd: glucose dehydrogenase; gk: glucokinase; glyk: glycerol kinase; gntK: gluconokinase; ldh: lactate dehydrogenase; pats: phosphate acetyltransferase; pde: phosphodiesterase; pfkB: phosphofructokinase B; pgm: phosphoglucomutase; pk: pyruvate kinase; rpe: ribulose-phosphate 3-epimerase; tkt: transketolase; tpi: triosephosphate isomerase; tsd: transaldolase; UGPase: UDP-glucose pyrophosphorylase), (Abbreviations of metabolites. AC: acetate; ACCOA: acetyl-coenzyme A; ACD: acetaldehyde; BC: bacterial cellulose; c-di-GMP: cyclic diguanylate; DHAP: dihydroxyacetone phosphate; E4P: erythrose 4-phosphate; ETH: ethanol; F16P: fructose-1,6-diphosphate; F6P: fructose 6-phosphate; FRU: fructose; G1P: glucose 1-phosphate; G3P: glyceraldehyde-3-phosphate; G6P: glucose 6-phosphate; GAP: glyceraldehyde-3-phosphate; Glc: glucose; GlcA: gluconate; GlcA6P: 6-phosphogluconate; GlcL6P: 6-phosphogluconolactone; GLY: glycerol; GLY3P: glycerol 3-phosphate; GMP: guanosine monophosphate; GTP: guanosine triphosphate; LAT: lactate; OAA: oxaloacetate; PEP: phosphoenol pyruvate; PYR: pyruvate; RIB5P: ribose-5-phosphate; RIBU5P: ribulose-5-phosphate; SED7P: sedoheptulose 7-phosphate; UDPG: uridine-5′-phosphate-α-D-glucose; XYL5P: xylulose-5-phosphate).
Paper: Complete genome analysis of Gluconacetobacter xylinus CGMCC 2955 for elucidating bacterial cellulose biosynthesis and metabolic regulation. Miao Liu, et al. Sci Rep. 2018;8:6266. PMC5908849, F5
Pathway figure: Metabolic and regulatory network of G
